SynGO synapse annotation of Scn11a
Organism: Rattus norvegicus
Type: Gene Ontology causal activity model
Rationale: Fig. 1 Nav1.9 co-localize with the presynaptic proteins synaptophysin Literal 15/5/2017 Pim - Authors state: "We also found that the majority of Nav1.8- and Nav1.9-positive boutons were associated with the postsynaptic density protein PSD95 (Fig. 1E, F ..." "Overall, these data indicate that Nav1.8 and Nav1.9 are presynaptically expressed in a large proportion of DRG neurons. " - 'Integral ...' term derived from TM domains of Nav1.8.. Experimental description: Experiment of neuronal colture staining are made in rat. Literal from M&M "DRG/SC co-cultures were prepared as previously described (Medvedeva et al., 2008). "

Annotated activities:
1. activity of Scn11a [cell-based assay, confocal microscopy, immunodetection assay: PMID 19162133]
   occurs in: presynaptic membrane (part of glutamatergic synapse (part of dorsal root ganglion)) [PMID 19162133]

Gene products: Scn11a